A KEGG module

[Required orthologs, block by block]
Step 1: complex of sn-glycerol 3-phosphate transport system substrate-binding protein (ugpB, K05813) + sn-glycerol 3-phosphate transport system permease protein (ugpA, K05814) + sn-glycerol 3-phosphate transport system permease protein (ugpE, K05815) + sn-glycerol 3-phosphate transport system ATP-binding protein (ugpC, K05816) Genes: E. coli ugpB, ugpA, ugpE, ugpC.

[Logical definition]
K05813+K05814+K05815+K05816

This module is Putative sn-glycerol-phosphate transport system.
KEGG module M00198
Type: Structural complex Pathway ko02010 Brite ko02000 Comment Stoichiometry: 1:1:1:2 Substrate: sn-Glycerol 3-phosphate [CPD: C00093 ] Reference module
This entry has been withdrawn from the current release.
